# DAO
Organism: Homo sapiens

Complexes listed under this subunit:
- DAO x4 [PDB; PDB:5zj9, PDB:3znq, PDB:3w4j, PDB:4qfc, PDB:2du8, PDB:4qfd, PDB:6kbp, PDB:3g3e]